RTL8A (Homo sapiens): relations recorded in Comparative Toxicogenomics Database
Pathway Commons computed the links between genes from records about chemicals. Many just mean that two genes share a chemical or a treatment in the cited papers.

RTL8A has its expression controlled by INS [PMID 28628672].
RTL8A is affected by 3-isobutyl-1-methyl-7H-xanthine [PMID 28628672]; N(alpha)-methyl-L-tryptophan [PMID 31054353]; Selenium [PMID 19244175]; Vitamin E [PMID 19244175]; benzo[a]pyrene [PMID 27901495]; bisphenol F [PMID 28628672]; cobalt dichloride [PMID 19320972]; cyclosporin A [PMID 20106945]; dexamethasone [PMID 28628672]; doxorubicin [PMID 29803840]; hydrogen peroxide [PMID 21179406]; indometacin [PMID 28628672]; microcystin RR [PMID 19111056]; paracetamol [PMID 29067470]; thimerosal [PMID 27188386]; valproic acid [PMID 29154799].